trehalose biosynthesis II (MetaCyc pathway; reactions matched in BKMS-react)

1. ADP-alpha-D-glucose + D-glucose 6-phosphate = ADP + alpha,alpha-trehalose 6-phosphate
   enzyme: alpha,alpha-trehalose-phosphate synthase (UDP-forming) (EC 2.4.1.15) [Saccharomyces cerevisiae S288C TPS1; Escherichia coli K-12 otsA; Arabidopsis thaliana TPS10, TPS11, TPS1, TPS2, TPS3, TPS4, TPS5, TPS6, TPS7, TPS8, TPS9]; alpha,alpha-trehalose-phosphate synthase (ADP-forming) (EC 2.4.1.347); alpha,alpha-trehalose-phosphate synthase (GDP-forming) (EC 2.4.1.36)
   note: natural substrates
   ids: MetaCyc RXN-761; BRENDA BR52167
2. alpha,alpha-trehalose 6-phosphate + H2O = alpha,alpha-trehalose + phosphate
   enzyme: alkaline phosphatase (EC 3.1.3.1) [Homo sapiens ALPP, ALPI, ALPG, ALPL; Mus musculus Iap, Alpg, Alpl; Saccharomyces cerevisiae S288C PHO8; Escherichia coli K-12 phoA; Bacillus subtilis subsp. subtilis str. 168 phoB, phoA, phoD]; validoxylamine A 7'-phosphate phosphatase (EC 3.1.3.101); trehalose-phosphatase (EC 3.1.3.12) [Saccharomyces cerevisiae S288C TPS2; Escherichia coli K-12 otsB; Arabidopsis thaliana TPPA, TPPB, TPPC, TPPD, TPPE, TPPF, TPPG, TPPH, TPPI, TPPJ]
   note: natural substrates
   ids: KEGG R02778,R06228; MetaCyc TREHALOSEPHOSPHA-RXN; SABIO-RK 2655; BRENDA BR15936
Gene names in square brackets are Swiss-Prot proteins with that EC number.